Proposed mechanism of DHA-induced autophagy and apoptosis in human cancer cells harboring wild-type p53
Docosahexaenoic acid induces autophagy through p53/AMPK/mTOR signaling and promotes apoptosis in human cancer cells harboring wild-type p53. Kaipeng Jing, et al. Autophagy. 2011 Nov;7(11):1348-1358. PMC3242799, F6

Proposed mechanism of DHA-induced autophagy and apoptosis in human cancer cells harboring wild-type p53. DHA-induced autophagic activation is mediated by the p53/AMPK/mTOR pathway and contributes to apoptotic cell death. DHA causes the phosphorylation of AMPK at Thr172 and activates AMPK by decreasing the expression of the tumor suppressor protein p53. This leads to inhibition of mTOR signaling, which negatively regulates autophagy, a process defined by the sequestration of bulk cytoplasm and organelles in autophagosomes and their subsequent lysosomal degradation. This p53-controlled autophagy induced by DHA decreases the viability of cancer cells harboring wild-type p53 by promoting apoptosis. Of note, other signaling cascades may also contribute to the apoptosis induced by DHA.

Candidate Homo sapiens genes, from OCR of the figure and alias matching: PRKAA1, PRKAA2, PRKAB1, PRKAB2, PRKAG1, PRKAG2, PRKAG3, TP53, TP63, TP73, IFI27, PSMD9, ZNRD2, DCTN6, TMED7, H3P23
